Type: synthetic organic

Targets:
1. LPA1 receptor [LPAR1] (agonist, partial agonist; pEC50 6.7; human; PMID 16033271)
2. LPA1 receptor [Lpar1] (agonist, partial agonist; pEC50 6.7; mouse; PMID 20729877)
3. LPA2 receptor [Lpar2] (agonist, partial agonist; pEC50 6.6; mouse; PMID 16033271)
4. LPA3 receptor [Lpar3] (agonist, partial agonist; pEC50 6.3; mouse; PMID 16033271)

Ligand: oleoyl-thiophosphate